Candidate Homo sapiens genes, from OCR of the figure and alias matching: HOTAIR, CTNNB1, ME3

Caption: Diagrammatic sketch shows the hypothetical mechanism of HOTAIR in digestive tract cancers. HOTAIR interacts with PRC2 complex (Suz12/EED/EZH2) to methylate H3K27 and silence WIF-1 expression, further inducing activation of Wnt/β-catenin signaling pathway. HOTAIR acts as competing endogenous RNA to sponge miR-331-3p, which represses HER2 expression by binding to HER2 mRNA 3′UTR. HOTAIR can be released to blood from cells and serve as biomarker.
Paper: Long Noncoding RNA in Digestive Tract Cancers: Function, Mechanism, and Potential Biomarker. Shuo Zeng, et al. Oncologist. 2015 Aug;20(8):898-906. PMC4524753, F2
Pathway figure: Diagrammatic sketch shows the hypothetical mechanism of HOTAIR in digestive tract cancers
